Regulon: Pden_4836 regulon
Species: Paracoccus denitrificans PD1222
Database: RegPrecise 3
Regulator family: GntR/MocR
Regulator locus tag: Pden_4836
Regulog: Pden_4836 - Rhodobacterales
Regulator type: Transcription factor
Size: 1 genes in 1 operons
Method: comparative genomics reconstruction; positions are relative to the first gene's start codon

Regulated operons:
- ACIAD1896. Site: AACTGTATGGG-(8)-GCCATACGGAT-(6)-AATCGTATCGC at -112 (score 11.7). Genes: ACIAD1896 (Pden_4837): Permease of the drug/metabolite transporter (DMT) superfamily.
